FANCC: innate immunity interactions
Curated in InnateDB. Organism: Homo sapiens.

STAT1 interacts with FANCC (physical association). affinity chromatography technology, PMID 10848598; affinity chromatography technology, PMID 11520787; anti bait coimmunoprecipitation, B cell, B-lymphoblastoid cell line, PMID 10848598